Relations of Homo sapiens ZC3H13 in Comparative Toxicogenomics Database, through Pathway Commons
Gene-to-gene relations here were derived automatically, often by joining two papers through a shared chemical. They need not mean that one gene acts on the other.

ZC3H13 has its expression controlled by NOG [PMID 27188386].
ZC3H13 has its state changed by OGA.
ZC3H13 is affected by 4,4'-sulfonyldiphenol [PMID 31601247]; Arsenic [PMID 35363433]; Delta(9)-tetrahydrocannabinol [PMID 17618662, 29691375]; FR900359 [PMID 37730182]; N(alpha)-methyl-L-tryptophan [PMID 31054353]; Resveratrol [PMID 23557933]; caffeine [PMID 35688186]; cisplatin [PMID 27594783]; coumarin [PMID 35688186]; dorsomorphin [PMID 27188386]; enzyme inhibitor [PMID 23301498]; formaldehyde [PMID 23649840]; indometacin [PMID 16984733]; ivermectin [PMID 32959892]; nickel sulfate [PMID 22714537]; paracetamol [PMID 29067470]; pentanal [PMID 26079696]; phenylmercury acetate [PMID 26272509, 27188386]; quercetin [PMID 35688186]; ribonucleotide; sodium dodecyl sulfate [PMID 31734321]; valproic acid [PMID 23179753, 29154799].